Pathway figure: Associations between obesity and hyperuricemia combing mendelian randomization with network pharmacology
Paper: Associations between obesity and hyperuricemia combing mendelian randomization with network pharmacology. Kailai Panlu, et al. Heliyon. 2024 Mar 30;10(6). PMC10951504, F6
Candidate Homo sapiens genes, from OCR of the figure and alias matching: MTOR, TRADD, TNF, TRAF2, SOCS3, POMC, LEP, STAT3, AGRP, NPY

Caption: The adipocytokine signaling pathway
